Organism: Escherichia coli K-12 MG1655
Location: Cell inner membrane; Multi-pass membrane protein
General function: Involved in transporter activity
Specific function: Involved in a nickel transport system, probably translocates nickel through the bacterial inner membrane

## Metabolites
Adenosine triphosphate; ADP; Hydrogen ion; Nickel; Phosphate; Water

## Gene Ontology
Component: cell part; membrane
Function: transporter activity
Process: establishment of localization; transport

## References
PMID 9278503, PMID 15919996, PMID 16738553, PMID 7934931, PMID 8041620

Protein: Nickel transport system permease protein nikB (nikB, b3477, UniProt P33591)